MNXR202859: reaction in the MetaNetX namespace

Reaction: NADH + 3-oxodocosanoyl-CoA + H(+) = (3R)-hydroxydocosanoyl-CoA + NAD(+)
Mass and charge balanced.
Compounds:
- NADH (MNXM10; chebi:57945), C21H27N7O14P2, charge -2, SMILES NC(=O)C1=CN([C@@H]2O[C@H](COP(=O)([O-])OP(=O)([O-])OC[C@H]3O[C@@H](N4C=NC5=C4N=CN=C5N)[C@H](O)[C@@H]3O)[C@@H](O)[C@H]2O)C=CC1
- 3-oxodocosanoyl-CoA (MNXM1103369; chebi:71451), C43H72N7O18P3S, charge -4, SMILES CCCCCCCCCCCCCCCCCCCC(=O)CC(=O)SCCNC(=O)CCNC(=O)[C@H](O)C(C)(C)COP(=O)([O-])OP(=O)([O-])OC[C@H]1O[C@@H](N2C=NC3=C2N=CN=C3N)[C@H](O)[C@@H]1OP(=O)([O-])[O-]
- H(+) (MNXM1; mnx:PROTON), H, charge 1, SMILES [H+]
- (3R)-hydroxydocosanoyl-CoA (MNXM1363771; chebi:76375), C43H74N7O18P3S, charge -4, SMILES CCCCCCCCCCCCCCCCCCC[C@@H](O)CC(=O)SCCNC(=O)CCNC(=O)[C@H](O)C(C)(C)COP(=O)([O-])OP(=O)([O-])OC[C@H]1O[C@@H](N2C=NC3=C2N=CN=C3N)[C@H](O)[C@@H]1OP(=O)([O-])[O-]
- NAD(+) (MNXM8; chebi:57540), C21H26N7O14P2, charge -1, SMILES NC(=O)C1=CC=C[N+]([C@@H]2O[C@H](COP(=O)([O-])OP(=O)([O-])OC[C@H]3O[C@@H](N4C=NC5=C4N=CN=C5N)[C@H](O)[C@@H]3O)[C@@H](O)[C@H]2O)=C1

The same reaction in each source database:
- Rhea 78579: (3R)-hydroxydocosanoyl-CoA + NAD(+) = 3-oxodocosanoyl-CoA + NADH + H(+)
